# 2-Methylbutanenitrile
KEGG compound C21525

[Properties]
  Formula: C5H9N
  Exact mass: 83.0735
  Mol weight: 83.13

[Reactions]
  (Z)-2-Methylbutanal oxime <=> 2-Methylbutanenitrile + H2O (R11639, EC 1.14.14.41)
  2-Methylbutanenitrile + [Reduced NADPH---hemoprotein reductase] + Oxygen <=> (2R)-2-Hydroxy-2-methylbutanenitrile + [Oxidized NADPH---hemoprotein reductase] + H2O (R11640, EC 1.14.14.41)

[Cross-references]
  CAS: 18936-17-9
  PubChem: 336445163
